LldR regulon
Arthrobacter sp. FB24, RegPrecise 3

Biological process: Lactate utilization
Effector: L-lactate
Regulator family: GntR/Others
Regulator locus tag: Arth_3342
Regulog: LldR - Micrococcineae
Regulator type: Transcription factor
Size: 2 genes in 2 operons
Method: comparative genomics reconstruction; positions are relative to the first gene's start codon

Regulated operons:
- lldR. Sites: TGTGGTCTAACCACA at -24 (score 6); TGTGGTCCAACCACA at 1 (score 5.8). Genes: lldR (Arth_3342): Lactate-responsive regulator LldR in Actinobacteria, GntR family.
- lldD. Sites: TGTGGTTGGACCACA at -101 (score 5.8); TGTGGTTAGACCACA at -76 (score 6). Genes: lldD (Arth_3343): L-lactate dehydrogenase (EC 1.1.2.3).
